Caption: Expression patterns of significant DEGs and DAMs in the lignin biosynthesis pathway
Paper: Integrated transcriptomic and metabolomic analysis reveals the regulatory role of lignin biosynthesis in raspberry (Rubus niveus) prickle development. Gang Shen, et al. BMC Plant Biol. 2026;26(NA). PMC12892593, F6
Pathway figure: Integrated transcriptomic and metabolomic analysis reveals the regulatory role of lignin biosynthesis in raspberry (Rubus niveus) prickle development
